Left side:
- L-erythro-7,8-dihydrobiopterin (outside): CHEBI:43029; formula C9H13N5O3, charge 0; SMILES C[C@H](O)[C@H](O)C1=Nc2c([nH]c(N)nc2=O)NC1
- a dicarboxylate [dicarboxylic acid dianion] (inside): CHEBI:28965; formula C2O4R, charge -2; SMILES O=C([O-])*C(=O)[O-]
Right side:
- L-erythro-7,8-dihydrobiopterin (inside): CHEBI:43029; formula C9H13N5O3, charge 0; SMILES C[C@H](O)[C@H](O)C1=Nc2c([nH]c(N)nc2=O)NC1
- a dicarboxylate [dicarboxylic acid dianion] (outside): CHEBI:28965; formula C2O4R, charge -2; SMILES O=C([O-])*C(=O)[O-]
Reaction SMILES (left to right): C[C@H](O)[C@H](O)C1=NC2=C(NC1)NC(N)=NC2=O.O=C([O-])*C(=O)[O-]>>C[C@H](O)[C@H](O)C1=NC2=C(NC1)NC(N)=NC2=O.O=C([O-])*C(=O)[O-]
Status: approved, transport across a membrane, chemically balanced.

Enzymes curated in Swiss-Prot (14 proteins, 8 organisms):
- Homo sapiens (Human): SLC22A6, Solute carrier family 22 member 6 (Q4U2R8; experimental; PMID:28534121); SLC22A8, Organic anion transporter 3 (Q8TCC7; experimental; PMID:28534121)
- Bos taurus (Bovine): SLC22A6, Solute carrier family 22 member 6 (Q864Z3; by similarity)
- Macaca fascicularis (Crab-eating macaque) (Cynomolgus monkey): SLC22A8, Organic anion transporter 3 (Q4W8A2; by similarity); SLC22A6, Solute carrier family 22 member 6 (Q4W8A3; by similarity)
- Mus musculus (Mouse): Slc22a8, Organic anion transporter 3 (O88909; by similarity); Slc22a6, Solute carrier family 22 member 6 (Q8VC69; by similarity)
- Oryctolagus cuniculus (Rabbit): SLC22A8, Organic anion transporter 3 (Q8HY24; by similarity); SLC22A6, Solute carrier family 22 member 6 (Q9TSY7; by similarity)
- Pongo abelii (Sumatran orangutan) (Pongo pygmaeus abelii): SLC22A8, Organic anion transporter 3 (Q5R9C4; by similarity)
- Rattus norvegicus (Rat): Slc22a6, Solute carrier family 22 member 6 (O35956; by similarity); Slc22a8, Organic anion transporter 3 (Q9R1U7; by similarity)
- Sus scrofa (Pig): SLC22A8, Organic anion transporter 3 (Q70BM6; by similarity); SLC22A6, Solute carrier family 22 member 6 (Q8MK48; by similarity)

Literature: PMID:28534121

These participants make up RHEA:76075: L-erythro-7,8-dihydrobiopterin(out) + a dicarboxylate(in) = L-erythro-7,8-dihydrobiopterin(in) + a dicarboxylate(out)
